CD1D: innate immunity interactions
Curated in InnateDB. Organism: Homo sapiens.

Complex of 3 interactors (physical association). surface plasmon resonance array, PMID 24076636; x-ray crystallography, PMID 24076636
Complex of 3 interactors (physical association). surface plasmon resonance array, type I NK T cell, PMID 24076636; x-ray crystallography, type I NK T cell, PMID 17581592
LILRB2 interacts with CD1D (physical association). pull down, kidney cell line, PMID 19124746